Automatic matches of the figure's words to Homo sapiens gene names (unchecked): CD4, CD8B, CD8A

Caption: NKTR-214 is a CD122-biased cytokine agonist conjugated with multiple releasable chains of PEG located at the interface of IL2 and IL2Rαβγ. The PEG chains slowly release at physiological pH, creating conjugated-IL2 species with fewer PEG chains and increased bioactivity. Sustained signaling through the heterodimeric IL2 receptor pathway (IL2Rβγ) preferentially activates and expands effector CD8 T and NK cells over Tregs.
Paper: Modeling the receptor pharmacology, pharmacokinetics, and pharmacodynamics of NKTR-214, a kinetically-controlled interleukin-2 (IL2) receptor agonist for cancer immunotherapy. Deborah Charych, et al. PLoS One. 2017;12(7):e0179431. PMC5497954, F1
Pathway figure: Modeling the receptor pharmacology, pharmacokinetics, and pharmacodynamics of NKTR-214, a kinetically-controlled interleukin-2 (IL2) receptor agonist for cancer immunotherapy
